Pathway figure: Genetic regulation of SPP1 regulated by TFs and the signaling pathway in disease
Paper: Decoding SPP1 regulation: Genetic and nongenetic insights into its role in disease progression. Sungju Jung, et al. Mol Cells. 2025 Jun;48(6). PMC12049823, F1
Text mining of the figure suggests these Homo sapiens genes: RUNX2, HOXB9, GLI1, MIF, CD44, CTNNB1, STAT3

Caption: Genetic regulation of SPP1 regulated by TFs and the signaling pathway in disease. (A) The expression level of SPP1 is regulated by various TFs, which are associated with various mechanisms in multiple diseases. (B) Activated OPN binds to αvβ3 integrins and CD44 receptors, activating multiple signaling pathways, such as NIK/MEK/ERK, NFκB signaling, JAK/STAT3, and PI3K/Akt/β-catenin. These cascades regulate the various tumor-promoting genes, like Snail, Twist, MMPs, thereby inducing ECM remodeling, adhesion, invasion, migration, immune evasion, immune suppression, and metastasis
